Sucrose metabolism
Organism: Arabidopsis thaliana. WikiPathways WP2623.
Classified as: starch and sucrose metabolic pathway

This pathway represents the reactions for the synthesis and degradation in the cytosol of plants.
Enzymes, metabolites and cofactors are represented according to different sources (KEGG, Plant Physiology (third edition), UniProt)
Enzyme IDs are either UniProt or Enzyme code and are non-exhaustive due to the redundancy of most databases.
This pathway is partly based on: http://www.genome.jp/kegg-bin/show_pathway?ath00500
Links to other pathways are represented as well.

Steps of the pathway:
- sucrose-6-phosphate => fructose + D-glucose-6-phosphate (catalysed by beta-fructofuranosidase)
- fructose + ATP => fructose 6-phosphate + ADP (catalysed by hexokinase 2 (HXK2); KEGG Reaction R03920)
- fructose 6-phosphate + UDP-glucose => sucrose 6'-phosphate + UDP (catalysed by (sucrose synthase 6 (SUS6), sucrose synthase 4 (SUS4), sucrose synthase 5 (SUS5), sucrose synthase 1 (SPS1F), sucrose synthase 3 (SUS3), sucrose synthase 2 (SUS2)); KEGG Reaction R00766)
- fructose 6-phosphate -> [Glycolysis] (dashed line)
- sucrose 6'-phosphate => sucrose (KEGG Reaction R00805)
- sucrose => fructose + glucose (catalysed by (invertase 2 (CINV2), invertase 1 (CINV1)); KEGG Reaction R00802)
- glucose + ATP => glucose 6-phosphate + ADP (catalysed by hexokinase 2 (HXK2); KEGG Reaction R01600)
- glucose 6-phosphate => glucose 1-phosphate (catalysed by (phosphoglucomutase 1 (PGM3), phosphoglucomutase 2 (PGM2)); KEGG Reaction R00959)
- glucose 6-phosphate <=> fructose 6-phosphate (catalysed by glucose-6-phosphate isomerase (AT5G42740); KEGG Reaction R02740)
- glucose 1-phosphate + UTP => UDP-glucose + PPi (catalysed by (UDP-glucose pyrophosphorylase 2 (UGP1), UDP-glucose pyrophosphorylase 1 (UGP1)); KEGG Reaction R00289)
- [Starch Metabolism] [nucleus] -> glucose 6-phosphate (dashed line)

Gene products (13): SUS6, SUS4, SUS5, SPS1F, SUS3, SUS2, AT5G42740, HXK2, CINV2, CINV1, UGP1, PGM3, PGM2

Small molecules: UDP, glucose, sucrose-6-phosphate, fructose, UDP-glucose, D-glucose-6-phosphate, glucose 6-phosphate, fructose 6-phosphate, glucose 1-phosphate, sucrose, UTP, ATP, ADP, PPi, sucrose 6'-phosphate

Linked pathways: Glycolysis; Starch Metabolism
Diagram labels: Chloroplast
Notes on components:
- sucrose 6'-phosphate: Sucrose 6F-phosphate